Organism: Schizosaccharomyces pombe
Source: UbiBrowser, known E3 ligase substrates

Substrates (1):
- sre1 (transcription factor Sre1): PMID 22199232

E3 family: RING
E3 ubiquitin ligase: hrd1 (synviolin family ubiquitin-protein ligase Hrd1)
